Figure 4.DCA effects on TCA cycle
Stimulating pyruvate dehydrogenase complex reduces itaconate levels and enhances TCA cycle anabolic bioenergetics in acutely inflamed monocytes. Xuewei Zhu, et al. J Leukoc Biol. ;107(3):467-484. PMC7044062

(A) Changes in TCA cycle metabolism following LPS stimulation with or without DCA pretreatment in naïve THP-1 cells. THP-1 cells were pretreated with vehicle or DCA (30 min) followed by stimulation with LPS (1 μg/ml) as described in . Biochemicals in the TCA cycle were measured, and box plots of the levels of selected metabolites of the TCA cycle pathway shown. Significant differences were indicated for LPS relative to untreated cells (LPS) or DCA pretreatment relative to LPS (DCA+LPS) for each corresponding time point. Green boxes indicate a significant difference (p≤0.05) between the groups shown. Light green boxes indicate narrowly missed the statistical cutoff for significance 0.05<p<0.10; metabolite ratio of <1.00. Red boxes indicate a significant difference (p≤0.05) between the groups shown; metabolite ratio of ≥1.00. Pink boxes indicate narrowly missed the statistical cutoff for significance 0.05<p<0.10; metabolite ratio of ≥1.00. N=5. (B-C) Oxygen consumption rate (OCR) was measured in THP-1 cells using a MitoXpress-Xtra kit. Data was recorded using a SpectraMax M series plate reader for two hours at 380nm excitation and 650nm emission, respectively. Slopes were calculated from (B) as OCR based on the manufacturer’s instructions. Data (mean ± SEM) are from one experiment (n=4 per group) representative of two independent experiments. Values with different letters are statistically different (P<0.05). (D-E) Irg1 mRNA and protein expression in THP-1 cells treated with or without DCA plus 1μg/ml LPS for indicated time, measured by qPCR (D) and western blotting (E).

Possible Homo sapiens genes, matched automatically to the figure's text: IRF6
